Constitutive activation of the canonical and non-canonical NFKB signaling pathways promoted by the viral protein Tax
The Impact of Oncogenic Viruses on Cancer Development: A Narrative Review. Maria Karoliny da Silva Torres, et al. Biology (Basel). 2025 Jul;14(7). PMC12292244, F2

Constitutive activation of the canonical and non-canonical NF-κB signaling pathways promoted by the viral protein Tax. In the canonical pathway, Tax interacts with the IKK complex (IKKα, IKKβ, IKKγ), promoting the phosphorylation, ubiquitination, and subsequent degradation of IκB, releasing the NF-κB complex (p50/p65/c-Rel) for nuclear translocation and gene activation. In the non-canonical pathway, Tax stimulates the activation of NIK and IKKα, promoting the phosphorylation of the p100 protein bound to RelB. This leads to the proteasomal processing of p100 into p52, allowing the formation of the RelB/p52 complex, which also migrates to the nucleus and activates the transcription of target genes. Both pathways converge at the persistent activation of pro-proliferative and anti-apoptotic genes, which is characteristic of HTLV-1-induced cellular transformation. Created using BioRender

Candidate Homo sapiens genes, from OCR of the figure and alias matching: NFKB1, CNTN2, REL, RELA, SYT1, GORASP1, WNK1, CD40, ARHGEF7, ASCC1, H3P40, IKBKG, CHUK, IKBKB, IKBKE, TBK1, MAP3K14, MAP4K4, RELB, CUX1, NFKB2, OAS3, PMEL, SART3, TPX2, SND1, ASCC2, FKBP4, GTF2H4, PMPCB, PSIP1, H3P42
